sec23a (ZFIN:ZDB-GENE-040426-2823)
GO-CAM causal activity model. Organism: Danio rerio.

Annotated activities:
- sec23a acts causally upstream of or within pectoral fin morphogenesis [PMID 16980979]
- sec23a acts causally upstream of or within protein targeting [PMID 29161034]
- sec23a acts causally upstream of or within cartilage development [PMID 16980978]
- sec23a acts causally upstream of or within embryonic neurocranium morphogenesis [PMID 16980979]